Reaction: (2Z,4S,5R)-2-Amino-4,5,6-trihydroxyhex-2-enoate <=> (4S,5R)-4,5,6-Trihydroxy-2-iminohexanoate
KEGG reaction R10774

Equation:
(2Z,4S,5R)-2-Amino-4,5,6-trihydroxyhex-2-enoate <=> (4S,5R)-4,5,6-Trihydroxy-2-iminohexanoate

Compounds:
* (2Z,4S,5R)-2-Amino-4,5,6-trihydroxyhex-2-enoate (C20844, C6H11NO5)
* (4S,5R)-4,5,6-Trihydroxy-2-iminohexanoate (C20845, C6H11NO5)

Substrate-product pairs:
* (2Z,4S,5R)-2-Amino-4,5,6-trihydroxyhex-2-enoate / (4S,5R)-4,5,6-Trihydroxy-2-iminohexanoate (RC03274)

Enzymes:
* glucosaminate ammonia-lyase (EC 4.3.1.9)

Comment:
* PLP-dependent enzyme (see R01544, R10773+R10774+R10775)

Cross-references:
* RHEA: 49543
